One subsystem of Pseudomonas aeruginosa UCBPP-PA14 (BioModels MODEL2106110001), a genome-scale metabolic model of Pseudomonas aeruginosa UCBPP-PA14: 8 reactions and 9 genes.

1. HHQ synthesis
   H+ + Anthranilate + 3-oxodecanoyl-acp <=> H2O + CO2 + ACP + 2-heptyl-4-quinolone  (cytosol)
   Genes: pqsA and pqsB and pqsC and pqsD
   Note: *ASB 03/25/14 - tentative subsystem assigment

2. N-(3-oxo-dodecanoyl)-L-homoserine lactone synthase, EC 2.3.1.184
   S-Adenosyl-L-methionine + 3-oxododecanoyl-acp <=> H+ + 5-Methylthioadenosine + ACP + N-(3-oxo-dodecanoyl)-L-homoserine lactone  (cytosol)
   Genes: lasI

3. cis-2-Decenoic acid(DSF) synthase, EC 4.2.1.17
   H2O + (R)-3-Hydroxydecanoyl-[acyl-carrier protein] <=> cis-2-Decenoic acid + ACP  (cytosol)
   Genes: PA14_54640
   Note: *JAB 01/18/15 - cis-2-decenoic acid is DSF (diffusible signal factor)

4. cis-2-Decenoic acid(DSF) synthase, EC 4.2.1.17
   H2O + (S)-Hydroxydecanoyl-CoA <=> cis-2-Decenoic acid + CoA  (cytosol)
   Genes: PA14_54640
   Note: *JAB 01/18/15 - cis-2-decenoic acid is DSF (diffusible signal factor)

5. 3-oxo-C12-homoserine lactone acylase, EC 3.5.1.97
   H2O + N-(3-oxo-dodecanoyl)-L-homoserine lactone <=> H+ + 3-Oxododecanoate + homoserine lactone  (cytosol)
   Genes: pvdQ

6. C4-homoserine lactone acylase, EC 3.5.1.97
   H2O + N-Butyryl-L-homoserine lactone <=> H+ + Butyrate + homoserine lactone  (cytosol)
   Genes: pvdQ

7. probable FAD-dependent monooxygenase
   O2 + FADH2 + 2-heptyl-4-quinolone <=> H2O + FAD + 2-heptyl-3-hydroxy-4-quinolone  (cytosol)
   Genes: pqsH

8. N-butyryl-L-homoserine lactone synthase, EC 2.3.1.184
   S-Adenosyl-L-methionine + Butyryl-ACP => H+ + 5-Methylthioadenosine + N-Butyryl-L-homoserine lactone + ACP  (cytosol)
   Genes: rhlI

Subsystem: Quorum sensing